Curated chemical-gene interactions, Comparative Toxicogenomics Database
Organism: organism not stated

The compound affects the activity of protein:
- ESRRA (PMID 21218783)

Interactions in context:
- the compound binds to and affects the activity of ESRRA protein (PMID 19464277)
- the compound binds to and results in decreased activity of ESRRA protein (PMID 16515477)

Compound: XCT790 (MeSH C488234)
